Lactate drives cellular DNA repair capacity: Role of lactate and related short-chain fatty acids in cervical cancer chemoresistance and viral infection
Lactate drives cellular DNA repair capacity: Role of lactate and related short-chain fatty acids in cervical cancer chemoresistance and viral infection. Wojciech M. Ciszewski, et al. Front Cell Dev Biol. 2022;10:1012254. PMC9627168, F5

Illustration of the possible role of lactate in anti-retroviral protection of the female genital tract as a consequence of lactate action through its receptor (HCA1) and as a HDAC inhibitor. Under normal conditions (high lactate level), symbiotic microbiota produce L-/D-lactate which can be sensed by cervical epithelial cells equipped with a specific receptor for lactate. Microbiota-derived lactate stimulates surface HCA1, induces cAMP signaling, and triggers cAMP/EPAC/PKA-dependent shuttling of DNA-PKcs to nuclear compartment (1 pathway). HCA1 signaling also increases MCT expression followed by monocarboxylate influx, which, in turn, positively regulates HCA1 expression. In the nuclear compartment, lactate and butyrate inhibit histone deacetylases (HDACs), thus promoting histone acetylation by histone acetylases (HACs). Acetylated histones induce chromatin relaxation and recruitment of DNA-PKcs to the nucleus (2 pathways). Finally, enhanced nuclear localization of DNA-PKcs protects cells from lentiviral (e.g., HIV-1) transduction. Lactate shortage (low lactate level), for example, as a result of cervicovaginal microbiota dysbiosis, accounts for insufficient anti-lentiviral protection.

Text mining of the figure suggests these Homo sapiens genes: HDAC4, HDAC6, HDAC1, HDAC3, ADCY1, ADCY2, ADCY3, ADCY4, ADCY5, ADCY6, ADCY7, ADCY8, ADCY9, ADCY10, HDAC9, HDAC2, HDAC8, HDAC5, HDAC7, HDAC10, SIRT1, SIRT2, SIRT3, SIRT4, SIRT5, SIRT6, SIRT7, HDAC11, HCA1, HCAR1, MAGEE1, PRKDC, H1-0, H1-1, H1-2, H1-3, H1-4, H1-5, H1-6, H1-7, H1-8, H1-10, H2AB1, H2AJ, H2AZ2, H2AX, MACROH2A1, MACROH2A2, H2AZ1, H2AC1, H2AC6, H2AC7, H2AC12, H2AC14, H2AC21, H2AC20, H2AC25, H2BC1, H2BC3, H2BC5, H2BC9, H2BC11, H2BC12, H2BC13, H2BC14, H2BC15, H2BC17, H2BC18, H2BC19P, H2BC20P, H2BC21, H2BC26, H2BC12L, H2BW2, H2BW1, H3-4, H3-5, H4C7, SLC16A1, MCAT, MCPH1
